Utilization of nucleotides

Organism: Bacillus subtilis 168
Source: SubtiWiki functional category

Genes and their functions:
- adeC (BSU_14520): utilization of adenine as nitrogen source,purine salvage and interconversion
   product: adenine deaminase
   EC: 3.5.4.2
   reaction: Adenine + H2O => hypoxanthine + NH3 (according to UniProt)
- deoR (BSU_39430): regulation of deoxyribonucleotide utilization
   product: transcriptional repressor
   reaction: transcription repression of the dra-nupC-pdp operon
   effectors: deoxyribose-5-P acts as the molecular inducer [PMID 24863636]
- dra (BSU_39420): utilization of nucleotides as carbon source
   product: deoxyribose-phosphate aldolase
   EC: 4.1.2.4
   reaction: 2-deoxy-D-ribose 5-phosphate => acetaldehyde + D-glyceraldehyde 3-phosphate (according to UniProt)
   localization: cytoplasm (according to Swiss-Prot)
- drm (BSU_23500): utilization of deoxyribose
   product: phosphopentomutase
   EC: 5.4.2.7
   reaction: α-D-ribose 1-phosphate => D-ribose 5-phosphate (according to UniProt); 2-deoxy-α-D-ribose 1-phosphate => 2-deoxy-D-ribose 5-phosphate (according to UniProt)
   modification: phosphorylation on (Thr-87 OR Thr-89) [PMID 17218307, 17726680]; CoA is attached to Cys-233 in spores [PMID 33206970]
- nucB (BSU_25750): DNA degradation after mother cell lysis
   product: sporulation-specific extracellular nuclease
   localization: extracellular(signal peptide)(according to UniProt)
- nupC (BSU_39410): pyrimidine uptake
   product: pyrimidine nucleoside transport protein
   localization: membrane protein [PMID 18763711]
- pdp (BSU_39400): pyrimidine interconversion
   product: pyrimidine nucleoside phosphorylase
   EC: 2.4.2.2
   reaction: phosphate + uridine => α-D-ribose 1-phosphate + uracil (according to UniProt); phosphate + thymidine => 2-deoxy-α-D-ribose 1-phosphate + thymine (according to UniProt); 2'-deoxyuridine + phosphate => 2-deoxy-α-D-ribose 1-phosphate + uracil (according to UniProt)
- pucA (BSU_32510): purine utilization
   product: xanthine dehydrogenase
   reaction: H2O + NAD+ + xanthine => H+ + NADH + urate (according to UniProt); H2O + hypoxanthine + NAD+ => H+ + NADH + xanthine (according to UniProt)
- pucB (BSU_32500): purine utilization
   product: xanthine dehydrogenase
- pucC (BSU_32490): purine utilization
   product: xanthine dehydrogenase
   reaction: H2O + NAD+ + xanthine => H+ + NADH + urate (according to UniProt); H2O + hypoxanthine + NAD+ => H+ + NADH + xanthine (according to UniProt)
   cofactors: FAD (according to UniProt)
- pucD (BSU_32480): purine utilization
   product: xanthine dehydrogenase
   reaction: H2O + NAD+ + xanthine => H+ + NADH + urate (according to UniProt); H2O + hypoxanthine + NAD+ => H+ + NADH + xanthine (according to UniProt)
- pucE (BSU_32470): purine utilization
   product: xanthine dehydrogenase
   reaction: H2O + NAD+ + xanthine => H+ + NADH + urate (according to UniProt); H2O + hypoxanthine + NAD+ => H+ + NADH + xanthine (according to UniProt)
   cofactors: Fe-S cluster [PMID 29292548]
- pucF (BSU_32530): purine utilization
   product: allantoate amidohydrolase
   reaction: allantoate + 2 H+ + H2O => (S)-2-ureidoglycine + CO2 + NH4+ (according to UniProt)
- pucG (BSU_32520): purine utilization
   product: (S)-ureidoglycine-glyoxylate aminotransferase
   reaction: transamination between an unstable intermediate ((S)-ureidoglycine) and the end product of purine catabolism (glyoxylate) to yield oxalurate and glycine [PMID 20852637]; (S)-2-ureidoglycine + glyoxylate => glycine + N-carbamoyl-2-oxoglycine (according to UniProt)
   cofactors: PLP
- pucH (BSU_32410): purine utilization
   product: allantoinase
   EC: 3.5.2.5
   reaction: allantoin + H2O => allantoate + H+ (according to UniProt)
- pucI (BSU_36470): purine utilization
   product: allantoin permease
   reaction: uptake of allantoin [PMID 26967546]
   localization: cell membrane [PMID 26967546]
- pucJ (BSU_32430): purine utilization
   product: uric acid permease
   localization: cell membrane (according to UniProt)
- pucK (BSU_32440): purine utilization
   product: uric acid permease
   localization: cell membrane (according to UniProt)
- pucL (BSU_32450): purine utilization
   product: uricase
   EC: 1.7.3.3
   reaction: 5-hydroxy-2-oxo-4-ureido-2,5-dihydro-1H-imidazole-5-carboxylate + H+ => (S)-allantoin + CO2 (according to UniProt); H2O + O2 + urate => 5-hydroxyisourate + H2O2 (according to UniProt)
- pucM (BSU_32460): purine utilization
   product: uricase
   EC: 3.5.2.17
   reaction: 5-hydroxyisourate + H2O => 5-hydroxy-2-oxo-4-ureido-2,5-dihydro-1H-imidazole-5-carboxylate + H+ (according to UniProt)
- pucR (BSU_32420): regulation of purine utilization
   product: transcriptional regulator of puc genes (PucR family)

Parent categories: Metabolism > Nucleotide metabolism
